Drug group: Ketanserin
KEGG drug group DG00265

Class
Cardiovascular agent
DG01466  Adrenergic receptor antagonist
DG01465  alpha-Adrenergic receptor antagonist
DG01457  alpha1-Adrenergic receptor antagonist
Anti-allergic agent
DG01557  Histamine receptor antagonist
DG01482  Histamine receptor H1 antagonist

Members
D02363  Ketanserin (USAN/INN)
D08099  Ketanserin tartrate

Comment
ATC code: C02KD01
